C4a-C6a:*-O6a:C1d+O4a-C1d+O6a
KEGG reaction class RC00873 (atom-type changes at the reaction centre, the different atoms and the matched atoms)

[Substrate-product pairs]
(R)-4-Dehydropantoate / (R)-3,3-Dimethylmalate
Trichloroacetate / Chloral
2-Hydroxy-2-methylpropanal / 2-Hydroxy-2-methylpropanoate

[Reactions]
(R)-4-Dehydropantoate + NAD+ + H2O <=> (R)-3,3-Dimethylmalate + NADH + H+ (R03198)
Chloral <=> Trichloroacetate (R09150)
2-Hydroxy-2-methylpropanal + NAD+ + H2O <=> 2-Hydroxy-2-methylpropanoate + NADH + H+ (R11350)

[Pathways]
Chloroalkane and chloroalkene degradation (rn00625)
Pantothenate and CoA biosynthesis (rn00770)
Microbial metabolism in diverse environments (rn01120)
